USH1G (Homo sapiens): relations recorded in Comparative Toxicogenomics Database
Pathway Commons computed the links between genes from records about chemicals. Many just mean that two genes share a chemical or a treatment in the cited papers.

USH1G has its expression controlled by TGFB1 [PMID 30165855].
USH1G has its state changed by CXCL8 [PMID 25435355, 28238931]; HSPA1A [PMID 25435355, 31730894].
USH1G is affected by 17beta-estradiol [PMID 30165855]; BKM120 [PMID 36139627]; N(alpha)-methyl-L-tryptophan [PMID 31054353]; N-methyl-4-phenylpyridinium [PMID 24810058]; Resveratrol [PMID 23557933]; atrazine [PMID 22378314]; benzo[a]pyrene [PMID 23735875, 25435355, 32234424]; butanal [PMID 26079696]; iron dichloride [PMID 35984750]; pentanal [PMID 26079696]; sodium arsenite [PMID 29301061, 37682722]; sotorasib [PMID 36139627]; trametinib [PMID 36139627]; valproic acid [PMID 29154799].